Olfr1062 (MGI:MGI:3030896)
Organism: Mus musculus
Type: Gene Ontology causal activity model

Annotated activities:
- Or8j3c acts causally upstream of or within sensory perception of smell [sequence alignment: PMID 14611657]
- Or8j3c acts causally upstream of or within G protein-coupled receptor signaling pathway [sequence alignment: PMID 14611657]
- Or8j3c has olfactory receptor activity [sequence alignment: PMID 14611657]
Other statements:
- Or8j3c (located in membrane) [sequence alignment: PMID 14611657]